probable two-component sensor (PA0757)

Organism: Pseudomonas aeruginosa PAO1
Location: Cytoplasmic Membrane
General function: signal transduction, phosphorylation
Specific function: phosphorelay sensor kinase activity, signal transducer activity, transferase activity, transferring phosphorus-containing groups

Gene Ontology:
Component: membrane; integral component of membrane
Function: phosphorelay sensor kinase activity; signal transducer activity; transferase activity, transferring phosphorus-containing groups
Process: signal transduction; phosphorylation